Organism: Enterococcus faecalis (strain ATCC 700802 / V583)

Member: Chitinase, gene EF_0361, UniProt Q838S2, EC 3.2.1.14
  Random endo-hydrolysis of N-acetyl-beta-D-glucosaminide (1->4)-beta-linkages in chitin and chitodextrins. PMID:22210154
  Location: Secreted
  Function: Involved in chitin degradation. Catalyzes the cleavage of glycosidic linkages in chitooligosaccharides and in alpha- and beta-chitin. Its activity on chitooligosaccharides increases considerably with degrees of polymerization (the initial rate of hydrolysis for GlcNAc5 is about 130-fold higher than that for GlcNAc3). Its activity is greatly stimulated in the presence of the lytic chitin monooxygenase EfCBM33A, which attacks the crystalline structure of chitin and makes the polymer more accessible to the chitinase; combining the two enzymes leads to rapid and complete depolymerization of crystalline chitin, especially with beta-chitin as a substrate. Is likely involved in a chitin degradation pathway that allows E.faecalis V583 to grow on chitin as a carbon source.
  Evidence for the pathway: experimental (PMID:22210154)
Member: Lytic chitin monooxygenase, gene EF_0362, UniProt Q838S1, EC 1.14.99.53
  [(1->4)-N-acetyl-beta-D-glucosaminyl]n+m + reduced acceptor + O2 = [(1->4)-N-acetyl-beta-D-glucosaminyl]m-1-(1->4)-2-(acetylamino)-2-deoxy-D-glucono-1,5-lactone + [(1->4)-N-acetyl-beta-D-glucosaminyl]n + acceptor + H2O. PMID:22210154
  Cofactors: Cu(2+)
  Location: Secreted
  Function: Involved in chitin degradation. Catalyzes the oxidative cleavage of glycosidic bonds in both alpha- and beta-chitin via a copper-dependent mechanism, leading to oxidized chitooligosaccharides with a dominance of even-numbered products. Acts synergistically with the chitinase EfChi18A, and combining the two enzymes leads to rapid and complete depolymerization of crystalline chitin, especially with beta-chitin as a substrate. Is likely involved in a chitin degradation pathway that allows E.faecalis V583 to grow on chitin as a carbon source.
  Evidence for the pathway: experimental (PMID:22210154)

Pathway: chitin degradation (glycan degradation) in Enterococcus faecalis (strain ATCC 700802 / V583).
